AKAP8: innate immunity interactions
Curated in InnateDB. Organism: Homo sapiens.

BMI1 physically associates with AKAP8 (physical association). coimmunoprecipitation, epithelial cell, prostate gland, PMID 24457600
RNF2 (RING1B) physically associates with AKAP8 (physical association). anti bait coimmunoprecipitation, epithelial cell, prostate gland, PMID 24457600